MNXR167237: very-long-chain 3-oxoacyl-CoA synthase

Reaction: (6Z,9Z,12Z,15Z,18Z,21Z)-tetracosahexaenoyl-CoA (MNXM1104667) + malonyl-CoA (MNXM1106093) + H(+) (MNXM1) = CO2 (MNXM13) + 3-oxo-(8Z,11Z,14Z,17Z,20Z,23Z)-hexacosahexaenoyl-CoA (MNXM146103) + CoA (MNXM727276)
Mass and charge balanced.
Compounds:
- (6Z,9Z,12Z,15Z,18Z,21Z)-tetracosahexaenoyl-CoA (MNXM1104667; chebi:74086), C45H66N7O17P3S, charge -4, SMILES CC/C=C\C/C=C\C/C=C\C/C=C\C/C=C\C/C=C\CCCCC(=O)SCCNC(=O)CCNC(=O)[C@H](O)C(C)(C)COP(=O)([O-])OP(=O)([O-])OC[C@H]1O[C@@H](N2C=NC3=C2N=CN=C3N)[C@H](O)[C@@H]1OP(=O)([O-])[O-]
- malonyl-CoA (MNXM1106093; chebi:57384), C24H33N7O19P3S, charge -5, SMILES CC(C)(COP(=O)([O-])OP(=O)([O-])OC[C@H]1O[C@@H](N2C=NC3=C2N=CN=C3N)[C@H](O)[C@@H]1OP(=O)([O-])[O-])[C@@H](O)C(=O)NCCC(=O)NCCSC(=O)CC(=O)[O-]
- H(+) (MNXM1; mnx:PROTON), H, charge 1, SMILES [H+]
- CO2 (MNXM13; chebi:16526), CO2, charge 0, SMILES O=C=O
- 3-oxo-(8Z,11Z,14Z,17Z,20Z,23Z)-hexacosahexaenoyl-CoA (MNXM146103; chebi:74305), C47H68N7O18P3S, charge -4, SMILES CC/C=C\C/C=C\C/C=C\C/C=C\C/C=C\C/C=C\CCCCC(=O)CC(=O)SCCNC(=O)CCNC(=O)[C@H](O)C(C)(C)COP(=O)([O-])OP(=O)([O-])OC[C@H]1O[C@@H](N2C=NC3=C2N=CN=C3N)[C@H](O)[C@@H]1OP(=O)([O-])[O-]
- CoA (MNXM727276; chebi:57287), C21H32N7O16P3S, charge -4, SMILES CC(C)(COP(=O)([O-])OP(=O)([O-])OC[C@H]1O[C@@H](N2C=NC3=C2N=CN=C3N)[C@H](O)[C@@H]1OP(=O)([O-])[O-])[C@@H](O)C(=O)NCCC(=O)NCCS
EC numbers: 2.3.1.199 (very-long-chain 3-oxoacyl-CoA synthase)

The same reaction in each source database:
- MetaCyc RXN-20386: malonyl-CoA + (6Z,9Z,12Z,15Z,18Z,21Z)-tetracosahexaenoyl-CoA + H+ => (8Z,11Z,14Z,17Z,20Z,23Z)-3-oxohexacosahexaenoyl-CoA + CO2 + coenzyme A
- Rhea 36947: (6Z,9Z,12Z,15Z,18Z,21Z)-tetracosahexaenoyl-CoA + malonyl-CoA + H(+) = 3-oxo-(8Z,11Z,14Z,17Z,20Z,23Z)-hexacosahexaenoyl-CoA + CO2 + CoA
